CspA regulon
Escherichia coli K-12 MG1655, RegulonDB 14.5

The "Cold shock protein A," CspA, is a major cold shock protein and was shown to be detected only during early-log-phase growth at 37°C and during log phase after a shift from 37°C to 10°C . However, studies have shown that although the expression of cspA is reduced during stationary phase, cspA mRNA and CspA are detectable during all growth phases . CspA acts as a positive transcription factor of at least two cold shock genes: hns and gyrA . cspA has been shown to negatively regulate its own expression as the result of attenuation of transcription . A model of how CspA might affect the transcription of hns has been proposed .

Encoded by: cspA
Also called: CspA; major cold shock protein 7.4; CS7.4; F10.6; DNA-binding transcriptional activator CspA
Active forms: CspA
Regulator type: transcription factor
Targets: 2 genes (2 activated, 0 repressed, 0 both)
Site symmetry: asymmetric
Sequences: binding site in capitals, flanks in lower case

Regulated transcription units and genes:
- hns (promoter hnsp, sigma70): hns, DNA-binding transcriptional dual regulator H-NS
    activator; strong evidence (binding of purified proteins). PMID 11278076, 1961761, 7748932
- gyrA (promoter gyrAp, sigma70): gyrA, DNA gyrase subunit A
    activator, site tatatcaggcATTGGATgtgaataaag at -60.0 from the transcription start; weak evidence (a person inferred or reviewed a computer inference of sequence function based on similarity to a consensus sequence.). PMID 1325964
    activator, site ctactccgtaATTGGCAagacaaacga at -88.0 from the transcription start; weak evidence (a person inferred or reviewed a computer inference of sequence function based on similarity to a consensus sequence.). PMID 1325964
    activator, site ttcggcattcATTGGCActtctactcc at -108.0 from the transcription start; weak evidence (a person inferred or reviewed a computer inference of sequence function based on similarity to a consensus sequence.). PMID 1325964
